MNXR189817: 1-phosphatidylinositol-4-phosphate 5-kinase

Reaction: a 1,2-diacyl-sn-glycero-3-phospho-(1D-myo-inositol 4-phosphate) (MNXM1105931) + ATP (MNXM3) = a 1,2-diacyl-sn-glycero-3-phospho-(1D-myo-inositol-4,5-bisphosphate) (MNXM1364195) + H(+) (MNXM1) + ADP (MNXM40333)
Mass and charge balanced.
Compounds:
- a 1,2-diacyl-sn-glycero-3-phospho-(1D-myo-inositol 4-phosphate) (MNXM1105931; chebi:58178), C11H15O16P2*2, charge -3, SMILES [*]C(=O)OC[C@H](COP(=O)([O-])O[C@H]1[C@H](O)[C@@H](O)[C@H](OP(=O)([O-])[O-])[C@@H](O)[C@H]1O)OC([*])=O
- ATP (MNXM3; chebi:30616), C10H12N5O13P3, charge -4, SMILES NC1=NC=NC2=C1N=CN2[C@@H]1O[C@H](COP(=O)([O-])OP(=O)([O-])OP(=O)([O-])[O-])[C@@H](O)[C@H]1O
- a 1,2-diacyl-sn-glycero-3-phospho-(1D-myo-inositol-4,5-bisphosphate) (MNXM1364195; chebi:58456), C11H14O19P3*2, charge -5, SMILES [*]C(=O)OC[C@H](COP(=O)([O-])O[C@@H]1[C@H](O)[C@H](O)[C@@H](OP(=O)([O-])[O-])[C@H](OP(=O)([O-])[O-])[C@H]1O)OC([*])=O
- H(+) (MNXM1; mnx:PROTON), H, charge 1, SMILES [H+]
- ADP (MNXM40333; chebi:456216), C10H12N5O10P2, charge -3, SMILES NC1=NC=NC2=C1N=CN2[C@@H]1O[C@H](COP(=O)([O-])OP(=O)([O-])[O-])[C@@H](O)[C@H]1O
EC numbers: 2.7.1.68 (1-phosphatidylinositol-4-phosphate 5-kinase)

The same reaction in each source database:
- Rhea 14425: a 1,2-diacyl-sn-glycero-3-phospho-(1D-myo-inositol 4-phosphate) + ATP = a 1,2-diacyl-sn-glycero-3-phospho-(1D-myo-inositol-4,5-bisphosphate) + ADP + H(+)
